Vitamins

Organism: Homo sapiens
Source: Reactome R-HSA-211916; GO: vitamin metabolic process (GO:0006766)

Part of: Cytochrome P450 - arranged by substrate type

A number of CYPs can act upon vitamins.
Evidence (PubMed): 16584116, 15102545

Steps, following the curated links (steps without a link are placed after those that make their inputs):

1. CYP2R1 25-hydroxylates VD3 to 25(OH)D
To be functionally active, vitamin D3 (VD3) needs to be dihydroxylated. The first hydroxylation at position 25 is carried out by ER membrane-located vitamin D 25-hydroxylase (CYP2R1) in the liver, forming 25-hydroxyvitamin D (calcidiol, 25(OH)D) (Shinkyo et al. 2004, Cheng et al. 2003).
Inputs: NADPH [cytosol] + O2 [cytosol] + H+ [cytosol] + VD3 [endoplasmic reticulum membrane]
Outputs: CDL [endoplasmic reticulum membrane] + H2O [cytosol] + NADP+ [cytosol]
Catalyst: CYP2R1 [endoplasmic reticulum membrane], vitamin D 25-hydroxylase activity
Where:
  VD3 = calciol
  CDL = calcidiol
Evidence (PubMed): 12867411, 15465040
Follows, from another pathway: VD3 translocates from extracellular region to ER membrane (in Vitamin D (calciferol) metabolism)
Followed by: step 2
Leads on, in another pathway, to: 25(OH)D translocates from ER membrane to extracellular region (in Vitamin D (calciferol) metabolism)

2. CYP27B1 hydroxylates 25(OH)D to 1,25(OH)2D
The second step in vitamin D activation requires hydroxylation of 25-hydroxyvitamin D (calcidiol, 25(OH)D) to 1-alpha, 25-dihydroxyvitamin D (1,25(OH)2D). This conversion is mediated by 25-hydroxyvitamin D-1-alpha hydroxylase (CYP27B1), an outer mitochondrial membrane-resident protein (Zehnder et al. 2002, Fritsche et al. 2003, Sawada et al. 1999).
Inputs: NADPH + CDL + O2 + H+
Outputs: CTL + H2O + NADP+
Location: cytosol
Catalyst: CYP27B1(?-508) [mitochondrial outer membrane], calcidiol 1-monooxygenase activity (EC 1.14.15.18)
Inhibitors (-): Fru
Where:
  CTL = calcitriol
  Fru = D-fructose
Evidence (PubMed): 12855575, 10518789, 11856765
Follows, from another pathway: 25(OH)D translocates from lysosomal lumen to cytosol (in Vitamin D (calciferol) metabolism)
Leads on, in another pathway, to: CYP24A1 hydroxylates 1,25(OH)2D, inactivating it (in Vitamin D (calciferol) metabolism); 1,25(OH)2D translocates from cytosol to nucleoplasm (in Vitamin D (calciferol) metabolism)

3. CYP24A1 24-hydroxylates CTL
Catabolic inactivation of the active, hormonal form of vitamin D3 (1,25-dihydroxyvitamin D3, calcitriol, CTL) is initially carried out by 24-hydroxylation, mediated by CYP24A1 (1,25-dihydroxyvitamin D3 24-hydroxylase). The product formed is eventually transformed to calcitroic acid (CTLA), the major water-soluble metabolite that can be excreted in bile.
Inputs: CTL + NADPH + O2 + H+
Outputs: NADP+ + H2O + CTLA
Location: mitochondrial matrix
Catalyst: CYP24A1 [mitochondrial inner membrane], 1-alpha,25-dihydroxyvitamin D3 24-hydroxylase activity
Where:
  CTLA = (24S)-1alpha,24,25-trihydroxyvitamin D3
Evidence (PubMed): 11012668, 8679605, 17646648

4. CYP26A1,B1 4-hydroxylate atRA
Retinoic acid (RA) is a biologically active analogue of vitamin A (retinol). RA plays an important role in regulating cell growth and differentiation.CYP26A1 is involved in the metabolic breakdown of RA by 4-hydroxylation. CYP26A1-mediated 4-hydroxylation is specific for all-trans-RA but not for the isomers 13-cis-RA and 9-cis-RA (Sonneveld et al. 1998). CYP26B1 can also deactivate all-trans-retinoic acid by 4-hydroxylation. High expression levels in the cerebellum and pons of human brain suggests a protective role of specific tissues against retinoid damage (White et al. 2000).
Inputs: NADPH + atRA + H+ + O2
Outputs: NADP+ + H2O + 4OH-atRA
Location: endoplasmic reticulum lumen
Catalyst: CYP26A1,B1,C1 [endoplasmic reticulum membrane], retinoic acid 4-hydroxylase activity
Where:
  atRA = all-trans-retinoic acid
  4OH-atRA = all-trans-4-hydroxyretinoic acid
  CYP26A1,B1,C1 = any of CYP26A1, CYP26B1, CYP26C1
Evidence (PubMed): 9716180, 10823918

5. CYP26C1 4-hydroxylates 9cRA
Endogenous retinoic acids (RA) which play a role in gene regulation exist as either cis or trans isomers. While CYP26C1 can also hydroxylate the trans form, it is unique in 4-hydroxylating the 9-cis isomer of RA (9cRA) in vitro (Taimi et al. 2004). However, the importance of 9cRA as an endogenous retinoid outside of the pancreas has not been demonstrated.
Inputs: NADPH + O2 + 9cRA + H+
Outputs: 4OH-9cRA + H2O + NADP+
Location: cytosol
Catalyst: CYP26C1 [endoplasmic reticulum membrane], retinoic acid 4-hydroxylase activity
Where:
  9cRA = 9-cis-retinoic acid
  4OH-9cRA = 9-cis-4-hydroxyretinoic acid
Evidence (PubMed): 14532297
Follows, from another pathway: ALDH8A1 oxidises 9cRAL to 9cRA (in RA biosynthesis pathway)

Participating genes (6): CYP24A1, CYP26A1, CYP26B1, CYP26C1, CYP27B1, CYP2R1